Ortholog: melanoma-associated antigen D1
KEGG ortholog K12464
Symbol: MAGED1, NRAGE

## Pathways
* Neurotrophin signaling pathway (map04722)

## Genes in model organisms
* Homo sapiens (human): MAGED1
* Mus musculus (house mouse): Maged1
* Rattus norvegicus (rat): Maged1

## References
* Salehi AH et al. NRAGE, a novel MAGE protein, interacts with the p75 neurotrophin receptor and facilitates nerve growth factor-dependent apoptosis. Neuron 27:279-88 (2000) doi:10.1016/S0896-6273(00)00036-2
